Graphic model of dedifferentiation-immunosuppression loop formed by malignant cell and macrophage in ICCMalignant cells and macrophages in ICC are involved in a dedifferentiation-immunosuppression loop
Multiple-omics analysis reveals a dedifferentiation-immune loop in intrahepatic cholangiocarcinoma. Jian Ruan, et al. Mol Ther. 2025 Apr 02;33(4). PMC11997497, F8

Graphic model of dedifferentiation-immunosuppression loop formed by malignant cell and macrophage in ICCMalignant cells and macrophages in ICC are involved in a dedifferentiation-immunosuppression loop. Briefly, macrophages play a crucial role in this process by secreting TGFB1, which induces dedifferentiation of malignant cells. This is achieved through the activation of Hippo signaling pathways and the upregulation of SERPINE1 and VEGFA expressions. Additionally, macrophages promote malignant cell proliferation by influencing the expression of HMGB2. In turn, malignant cells reciprocate the interaction by inducing an immunosuppressive TAM phenotype. This is accomplished by the expression of various immune checkpoints, such as LILRB1/2, which contribute to immune evasion and suppression within the TME

Candidate Homo sapiens genes, from OCR of the figure and alias matching: LILRB1, LILRB2, IL18, HMGB2, YAP1, VEGFA, SERPINE1
